NFE2L1 (nuclear factor (erythroid-derived 2)-like 1)
Signalling relations curated in SPIKE. Organism: Homo sapiens.

- Interacts with: MAFG (IP) [PMID 16189514]; ATF4 (IP) [PMID 16189514]; JUNB (IP) [PMID 16189514]